Relations between molecules in a Homo sapiens pathway from INOH.
Pathway Commons derived these pairs by rule from the database's reactions. Any PMIDs belong to those reactions, and may not test the pair. Where INOH names a whole class, such as kinases, every member is listed, tested or not.

- BAX changes the state of CYCS [PMID 9873064, 10809769, 12376548, 12660240, 12941691, 16200196].
- BID changes the state of BAX [PMID 16200196, 21458670].
- DAXX changes the state of MAP3K5 [PMID 16200196, 16406523].
- MAP2K4 changes the state of MAPK10 [PMID 8878481, 9162092, 9362518, 10318845, 10748139, 11062067 and 69 more]; MAPK8 [PMID 7600581, 7600582, 7652575, 7839144, 7992057, 8137421 and 302 more]; MAPK9 [PMID 7600581, 7600582, 7992057, 8878481, 9162092, 9305638 and 123 more].
- MAP2K7 changes the state of MAPK8 [PMID 7839144, 8137421, 8878481, 9162092, 9312068, 9362518 and 250 more].
- MAP3K5 changes the state of MAP2K7 [PMID 8974401, 9215629, 9384583, 9564042, 9743501, 12887920 and 3 more].
- Each of MAPK10, MAPK8, MAPK9 changes the state of BAX [PMID 15071501, 16200196].
- MAP2K4 controls phosphorylation of MAPK10 [PMID 8878481, 9162092, 9362518, 10318845, 10748139, 11062067 and 68 more]; MAPK8 [PMID 7600581, 7600582, 7652575, 7839144, 7992057, 8137421 and 301 more]; MAPK9 [PMID 7600581, 7600582, 7992057, 8878481, 9162092, 9305638 and 122 more].
- MAP2K7 controls phosphorylation of MAPK10 [PMID 8878481, 9162092, 9362518, 10318845, 10748139, 11062067 and 53 more]; MAPK8 [PMID 7839144, 8137421, 8878481, 9162092, 9312068, 9362518 and 249 more]; MAPK9 [PMID 8878481, 9162092, 9362518, 10318845, 10748139, 11062067 and 94 more].
- MAP3K5 controls phosphorylation of MAP2K4 [PMID 7855889, 7997270, 8974401, 9003778, 9162092, 10727406 and 21 more]; MAP2K7 [PMID 16200196, 16406523, 16537970].
- Each of MAPK10, MAPK9 controls phosphorylation of SFN, YWHAB, YWHAE, YWHAG, YWHAH, YWHAQ, YWHAZ [PMID 15071501, 16200196].
- MAPK8 controls phosphorylation of SFN [PMID 15071501, 16009721, 16200196, 26147002]; YWHAB [PMID 15071501, 15696159, 16200196, 18510355, 20058876, 20886841]; YWHAE, YWHAG, YWHAH, YWHAQ [PMID 15071501, 16200196]; YWHAZ [PMID 15071501, 16009721, 16200196, 18510355, 18559254, 20058876 and 4 more].
- BAX controls transport of CYCS [PMID 12660240, 12941691, 16200196].
- Found in complexes with one another: BAX, SFN [PMID 16200196].
- Found in complexes with one another: BAX, YWHAB [PMID 16200196].
- Found in complexes with one another: BAX, YWHAE [PMID 16200196].
- Found in complexes with one another: BAX, YWHAG [PMID 16200196].
- Found in complexes with one another: BAX, YWHAH [PMID 16200196].
- Found in complexes with one another: BAX, YWHAQ [PMID 16200196].
- Found in complexes with one another: BAX, YWHAZ [PMID 16200196].
- Found in complexes with one another: DAXX, FAS [PMID 16200196].
- Found in complexes with one another: FADD, FAS [PMID 9501089, 11717445, 15383280, 16200196, 18635548].
- Found in complexes with one another: FAS, FASLG [PMID 16200196].

Genes (20): BAX, BID, CYCS, DAXX, FADD, FAS, FASLG, MAP2K4, MAP2K7, MAP3K5, MAPK10, MAPK8, MAPK9, SFN, YWHAB, YWHAE, YWHAG, YWHAH, YWHAQ, YWHAZ

Pathway: Fas signaling pathway ( Fas signaling pathway )